SNORA14B (Homo sapiens): relations recorded in Comparative Toxicogenomics Database

SNORA14B is affected by (-)-epigallocatechin 3-gallate [PMID 22079256]; 17beta-estradiol [PMID 31614463]; Lactic Acid [PMID 30851411]; S-(1,2-dichlorovinyl)-L-cysteine [PMID 35811015]; aristolochic acid A [PMID 33212167]; benzo[a]pyrene [PMID 27901495]; doxorubicin [PMID 29803840]; lipopolysaccharide [PMID 35811015]; methylisothiazolinone [PMID 31629900]; phenethyl isothiocyanate [PMID 26678675]; potassium chromate [PMID 22079256]; sunitinib [PMID 31533062]; versicolorin A [PMID 32106047].